# Sulfamethizole Drug Metabolism Action Pathway (PW144693)

Organism: Homo sapiens
Category: Drug Action

## Compounds and other labels in the diagram
Sulfamethizole